MNXR205548: reaction in the MetaNetX namespace

Reaction: Apocytochrome-C (MNXM1563751) + Protoheme (MNXM1582975) = Cytochrome-C (MNXM1563752)
Mass and charge balanced.
Compounds:
- Apocytochrome-C (MNXM1563751; vmhM:M01358), C8H12N4O4S2*4, charge 0, SMILES [*]NC(=O)[C@H](CS)NC([*])=O.[*]NC(=O)[C@H](CS)NC([*])=O
- Protoheme (MNXM1582975; vmhM:pheme), C34H32FeN4O4, charge 0, SMILES C=CC1=C2/C=C3\N=C(/C=C4\N=C(/C=C5[N-]C(=C\C(=C1C)N2)/C(C=C)=C\5C)C(C)=C4CCC(=O)[O-])C(CCC(=O)O)=C3C.[Fe+2]
- Cytochrome-C (MNXM1563752; vmhM:M01631), C42H44FeN8O8S2*4, charge 0, SMILES [*]NC(=O)[C@H](CSC(C)C1=C(C)/C2=C/C3=C(C(C)SC[C@H](NC([*])=O)C(=O)N[*])C(C)=C4/C=C5\N=C(/C=C6/C(CCC(=O)O)=C(C)/C(=C/C1=N2)N6[Fe]N43)C(CCC(=O)O)=C5C)NC([*])=O

The same reaction in each source database:
- VMH HMR_4762: Protoheme + Apocytochrome-C => Cytochrome-C
